Complex: U1 snRNP complex
Organism: Saccharomyces cerevisiae S288C
Source: CYC2008 curated catalogue

Subunits:
1. LUC7
2. MUD1
3. NAM8
4. PRP39
5. PRP40
6. PRP42
7. SMB1
8. SMD1
9. SMD2
10. SMD3
11. SME1
12. SMX2
13. SMX3
14. SNP1
15. SNU56
16. SNU71
17. YHC1

Method: Affinity Capture-Western
References: PMID 9630245